MNXR185894: reaction in the MetaNetX namespace

Reaction: Aminoalkylphosphonates (MNXM1101102) [side 1] + H(+) (MNXM1) [side 1] + ADP (MNXM40333) [side 1] + phosphate (MNXM9) [side 1] = Aminoalkylphosphonates (MNXM1101102) [side 2] + ATP (MNXM3) [side 1] + H2O (WATER) [side 1]
Mass and charge balanced. Transport between compartments.
Compounds:
- Aminoalkylphosphonates (MNXM1101102; seedM:cpd36861)
- H(+) (MNXM1; mnx:PROTON), H, charge 1, SMILES [H+]
- ADP (MNXM40333; chebi:456216), C10H12N5O10P2, charge -3, SMILES NC1=NC=NC2=C1N=CN2[C@@H]1O[C@H](COP(=O)([O-])OP(=O)([O-])[O-])[C@@H](O)[C@H]1O
- phosphate (MNXM9; chebi:43474), HO4P, charge -2, SMILES [H]OP(=O)([O-])[O-]
- ATP (MNXM3; chebi:30616), C10H12N5O13P3, charge -4, SMILES NC1=NC=NC2=C1N=CN2[C@@H]1O[C@H](COP(=O)([O-])OP(=O)([O-])OP(=O)([O-])[O-])[C@@H](O)[C@H]1O
- H2O (WATER; mnx:WATER), H2O, charge 0, SMILES [H]O[H]

The same reaction in each source database:
- ModelSEED rxn44715: H2O [inside] + ATP [inside] + Aminoalkylphosphonates [outside] = ADP [inside] + Phosphate [inside] + H+ [inside] + Aminoalkylphosphonates [inside]
